Nrg1/ErbB signaling
Navigating the Landscape of CMT1B: Understanding Genetic Pathways, Disease Models, and Potential Therapeutic Approaches. Mary Kate McCulloch, et al. Int J Mol Sci. 2024 Sep;25(17). PMC11395143, F2

Schematic illustration of Nrg1/ErbB signaling. Nrg1 binds to ErbB2/3 heterodimer receptors on the cell surface, leading to the activation of the PI3K/Akt signaling pathway. This activation stimulates mTOR, which regulates protein translation. Concurrently, GRB2, SOS, and SHC bind to phosphorylated tyrosine residues, activating the GTPase RAS and the kinase Raf. Raf subsequently initiates the MEK/ERK signaling pathway, culminating in the regulation of gene expression in the nucleus [50,55,59]. Abbreviations: Akt: protein kinase B; ErbB: Erb-B2 receptor tyrosine kinase 2; ERK: extracellular signal-regulated kinase; GRB2: growth factor receptor-bound protein 2; GTPase: guanosine triphosphatases; MEK: mitogen-activated protein kinase; mTOR: mammalian target of rapamycin; Nrg1: neuregulin 1; PI3K: phosphoinositide 3-kinase; Raf: rapidly accelerated fibrosarcoma; RAS: Rat sarcoma; SOS: Son of sevenless

Automatic matches of the figure's words to Homo sapiens gene names (unchecked): ERBB2, ERBB3, NRG1, GRB2, MTOR
